Possible Homo sapiens genes, matched automatically to the figure's text: CCND1, CCND2, CCND3, CDK4, CDK6, E2F1, E2F2, E2F3, E2F4, E2F5, E2F6, E2F7, E2F8, CDKN2A, CDKN2B, MRPL28, SUB1, NXT1, H3P9, CDKN2D, F9, REG1A, IL23A, H3P13, CDKN2C, WARS1

Caption: The Cyclin D - CDK4/6 - Rb signaling pathway and its endogenous and exogenous inhibition by ribociclib, palbociclib, and abemaciclib. The illustration depicts the signaling cascade of the Cyclin D - CDK4/6 - Rb pathway and its intrinsic and extrinsic inhibition (modified accordingly to Hortobagyi et al. [33])
Paper: Efficacy of CDK4/6 Inhibition in colorectal cancer and the role of p16 expression in predicting drug resistance. Julia S. Schneider, et al. Cell Oncol (Dordr). 2025 Oct;48(5). PMC12528337, F1
Pathway figure: Cyclin D - CDK4/6 - Rb signaling pathway and its endogenous and exogenous inhibition by ribociclib, palbociclib, and abemaciclib
